Calcineurin-NFAT pathway for expression of cytokines and cell membrane proteins
Role of calcineurin biosignaling in cell secretion and the possible regulatory mechanisms. Hani Alothaid, et al. Saudi J Biol Sci. 2021 Jan;28(1):116-124. PMC7783665, F1

A calcineurin-NFAT pathway for expression of cytokines and cell membrane proteins. After contacting pathogenic antigens, immune cells, such as dendritic cells, release cytokines such as IL2. Antigens, such as LPS trigger Ca2+, influx into the cell through activation of PLC to breakdown PIP into DAG and IP3. Ca2+ released after binding of IP3 to its membrane receptor activates CaM and subsequently, calcineurin interaction with NFAT in order to facilitate its translocation into the nucleus for the transcription of cytokines and membrane proteins.

Automatic matches of the figure's words to Homo sapiens gene names (unchecked): CD40, PLCG2, IL2
